SHC2: pathway-derived functional interactions
Reactome functional interaction network. Organism: Homo sapiens.

SHC2 acts on [catalysis] HRAS, KRAS, NRAS.
SHC2 is acted on by [activation, same complex, shared input] NGF, NTRK1.
SHC2 is acted on by [activation] BDNF, NTRK2.
SHC2 is acted on by [catalysis, same complex, shared input] KDR.
SHC2 is functionally linked, without direction, to [same complex, shared input] GRB2, SOS1, VEGFA.
SHC2 is functionally linked, without direction, to [shared input] FLT1.